MNXR177808: trehalose-trans-methoxy-mono-mycolate O-mycolyltransferase

Reaction: alpha,alpha-trehalose + arabinogalactan-trans-methoxy-mycolate = a mycobacterial arabinogalactan + trehalose-trans-methoxy-mono-mycolate
Not balanced or not checked.
Compounds:
- alpha,alpha-trehalose (MNXM1364185; chebi:16551), C12H22O11, charge 0, SMILES OC[C@H]1O[C@H](O[C@H]2O[C@H](CO)[C@@H](O)[C@H](O)[C@H]2O)[C@H](O)[C@@H](O)[C@@H]1O
- arabinogalactan-trans-methoxy-mycolate (MNXM491561; seedM:cpd26574), C91H177O8*, charge 0, SMILES [*]O[C@@H]1O[C@H](COC(=O)C(CCCCCCCCCCCCCCCCCCCCCCCCCC)[C@H](O)CCCCCCCCCCCCCCCC2CC2C(C)CCCCCCCCCCCCCCCC(OC)C(C)CCCCCCCCCCCCCCCCCC)[C@@H](O)[C@@H]1O
- a mycobacterial arabinogalactan (MNXM6334; metacycM:Mycobacterial-Arabinogalactans), C5H9O5*, charge 0, SMILES [*]O[C@@H]1O[C@H](CO)[C@@H](O)[C@@H]1O
- trehalose-trans-methoxy-mono-mycolate (MNXM7835; metacycM:CPD1G-1346), C98H190O14, charge 0, SMILES CCCCCCCCCCCCCCCCCCCCCCCCCCC(C(=O)OC[C@H]1O[C@H](O[C@H]2O[C@H](CO)[C@@H](O)[C@H](O)[C@H]2O)[C@H](O)[C@@H](O)[C@@H]1O)[C@H](O)CCCCCCCCCCCCCCCC1CC1C(C)CCCCCCCCCCCCCCCC(OC)C(C)CCCCCCCCCCCCCCCCCC
EC numbers: 2.3.1.-

The same reaction in each source database:
- ModelSEED rxn26574 (trehalose-trans-methoxy-mono-mycolate O-mycolyltransferase; RXN1G-1635.c): trehalose-trans-methoxy-mono-mycolate + Mycobacterial-Arabinogalactans = TRHL + arabinogalactan-trans-methoxy-mycolate
